# Cbln1
Organism: Mus musculus
Protein name: Cerebellin-1

Receptors in cell-cell communication lists:
Grid2 (Glutamate receptor ionotropic, delta-2): listed by ConnectomeDB2025; PMID 22117778
Nrxn1 (Neurexin-1): listed by ConnectomeDB2025; PMID 20537373
Nrxn2 (Neurexin-2): listed by ConnectomeDB2025; inferred from the human pair; PMID 36395107
Nrxn3 (Neurexin-3): listed by ConnectomeDB2025; PMID 36205393